Complex: INSR-SNX1 complex
Species: Homo sapiens
Database: CORUM
Description: After incubation of cell extracts with an insulin receptor beta-subunit antibody followed by Western blotting of the precipitates with antibody to the epitope tag, it was found that SNX1, SNX1A, and SNX2 and small amounts of SNX4 coimmunoprecipitated with the insulin receptor. SNX1 (522 aa) = splice variant/isoform; The insulin receptor is post-translationally cleaved into an alpha and beta subunit, the beta subunit is part of this complex.
Functions: insulin receptor binding
Cell line: human SNX expressed in COS7 cells
Purification: coimmunoprecipitation; western blot
Reference: PMID 9819414

Subunits (2):
- INSR (insulin receptor): Insulin receptor
- SNX1 (sorting nexin 1): Sorting nexin-1
